eif4e1b (ZFIN:ZDB-GENE-980526-127)
GO-CAM causal activity model. Organism: Danio rerio.

Annotated activities:
- eif4e1b has not RNA 7-methylguanosine cap binding [direct assay: PMID 14701818]